MNXR104213: N-acetylglucosamine-6-sulfatase, lysosomal

Reaction: Keratan sulfate I, degradation product 16 + sulfate = Keratan sulfate I, degradation product 15 + H2O
Not balanced or not checked.
Compounds:
- Keratan sulfate I, degradation product 16 (MNXM11983; biggM:ksi_deg16)
- sulfate (MNXM58; chebi:16189), O4S, charge -2, SMILES O=S(=O)([O-])[O-]
- Keratan sulfate I, degradation product 15 (MNXM8788; biggM:ksi_deg15)
- H2O (WATER; mnx:WATER), H2O, charge 0, SMILES [H]O[H]

The same reaction in each source database:
- BiGG S6TASE14ly (N-acetylglucosamine-6-sulfatase, lysosomal): H+ + Keratan sulfate I, degradation product 16 + Sulfate = H2O H2O + Keratan sulfate I, degradation product 15
